Reaction class: C1a-C1b:*-C6a:C8y-C8y; C1a-C1b:*-C6a:C8y-C8y; C1a-C1b:*-C6a:C8y-C8y; C1a-C1b:*-C6a:C8y-C8y
KEGG reaction class RC00872 (atom-type changes at the reaction centre, the different atoms and the matched atoms)

[Substrate-product pairs]
- Uroporphyrinogen III / Coproporphyrinogen III
- Uroporphyrinogen I / Coproporphyrinogen I

[Reactions]
- Uroporphyrinogen III <=> Coproporphyrinogen III + 4 CO2 (R03197)
- Uroporphyrinogen I <=> Coproporphyrinogen I + 4 CO2 (R04972)

[Pathways]
- Porphyrin metabolism (rn00860)
- Metabolic pathways (rn01100)
- Biosynthesis of secondary metabolites (rn01110)
- Biosynthesis of cofactors (rn01240)

[Orthologs]
- uroporphyrinogen decarboxylase [EC:4.1.1.37] (K01599)
